Complex: PCGF1-RING1B complex
Species: Homo sapiens
Database: CORUM
Synonyms: PCGF1-RNF2 complex
Functions: protein ubiquitination
Purification: coimmunoprecipitation; chromatography technology
Reference: PMID 26151332

Subunits (2):
- PCGF1 (polycomb group ring finger 1): Polycomb group RING finger protein 1
- RNF2 (ring finger protein 2): E3 ubiquitin-protein ligase RING2
